Monkeypox Knowledge Graph: A comprehensive representation embedding chemical entities and associated biology of Monkeypox (BioModels MODEL2208040001)

We collected and rationally assembled several biological study results, assays, drug candidates, and preclinical evidence to form a dynamic and comprehensive network. In this process, we used active chemicals from PubChem and ChEMBL. The proteins were fetched from Uniprot (MPXV) and DISEASES (Humans). The KG is compliant with FAIR annotations allowing seamless transformation and integration to/with other formats and infrastructures. Please check the github for more details: https://github.com/Fraunhofer-ITMP/mpox-kg
Publication: Monkeypox Knowledge Graph: A comprehensive representation embedding chemical entities and associated biology of Monkeypox | Reagon Karki, Yojana Gadiya, Andrea Zaliani, Philip Gribbon | Biorxiv , 8/ 2022 , DOI: 10.1101/2022.08.02.502453 | 1. Discovery Research ScreeningPort, Fraunhofer Institute for Translational Medicine and Pharmacology (ITMP), Schnackenburgallee 114, 22525 Hamburg, Germany 2. Fraunhofer Cluster of Excellence for Immune-Mediated Diseases (CIMD), Theodor Stern Kai 7, 60590 Frankfurt, Germany | The outbreak of Monkeypox virus (MPXV) infection in May 2022 is declared a global health emergency by WHO. As of 28th July, 21067 cases have been confirmed and the numbers are on the rise. Unfortunately, MPXV pathophysiology and its underlying mechanisms are not yet understood. Likewise, the knowledge of biochemicals and drugs used against MPXV and their downstream effects is sparse. In this work, using Knowledge Graph (KG) representations we have depicted chemical and biological aspects of MPXV. To achieve this, we have collected and rationally assembled several biological study results, assays, drug candidates, and preclinical evidence to form a dynamic and comprehensive network. The KG is compliant with FAIR annotations allowing seamless transformation and integration to/with other formats and infrastructures.

Format: Python (3.6)